Reaction: (S)-malate + benzosemiquinone = hydroquinone + oxaloacetate
Not balanced or not checked.
Compounds:
- (S)-malate (MNXM1107192; chebi:15589), C4H4O5, charge -2, SMILES O=C([O-])C[C@H](O)C(=O)[O-]
- benzosemiquinone (MNXM1107635; chebi:17977), C6H5O2, charge 0, SMILES [O]C1=CC=C(O)C=C1
- hydroquinone (MNXM376; chebi:17594), C6H6O2, charge 0, SMILES OC1=CC=C(O)C=C1
- oxaloacetate (MNXM46; chebi:16452), C4H2O5, charge -2, SMILES O=C([O-])CC(=O)C(=O)[O-]

The same reaction in each source database:
- ModelSEED: L-Malate + p-Benzosemiquinone = Oxaloacetate + H+ + Quinol

Names: FAD-dependent malate dehydrogenase; (S)-malate:(acceptor) oxidoreductase; (S)-malate:quinone oxidoreductase; FAD-dependent malate-vitamin K reductase; L-malate-quinone oxidoreductase; MALATE-DEHYDROGENASE-ACCEPTOR-RXN.c.metaexp.BENZOSEMIQUINONE_HYDROQUINONE; MQO; malate dehydrogenase (acceptor); malate dehydrogenase (quinone); malate quinone oxidoreductase; malate-vitamin K reductase; malate:quinone oxidoreductase; malate:quinone reductase; MALATE-DEHYDROGENASE-ACCEPTOR-RXN.e.metaexp.BENZOSEMIQUINONE_HYDROQUINONE
EC numbers: 1.1.5.4 (malate dehydrogenase (quinone))
Source identifiers: ModelSEED rxn36758, ModelSEED rxn36764
MetaNetX MNXR182011
